Trimethoprim Predicted Metabolism Pathway (SMP0174766, PW176444)

Organism: Homo sapiens
Category: Metabolic

Description
Metabolites of Trimethoprim are predicted with biotransformer.

Proteins
Cytochrome P450 3A4 (CYP3A4, P08684)

Compounds and other labels in the diagram
Liver; Trimethoprim

References
PMID 35536252, PMID 11181494, PMID 3460094, PMID 3267210